Organism: Homo sapiens
Source: UniProt family, family

Members (4):
TXLNA, TXLNB, TXLNG, TXLNGY

Category: Taxilin